RHEA:56972: (R)-3-hydroxy-2-methylpropanoate + NAD(+) = (R)-2-methyl-3-oxopropanoate + NADH + H(+)

Left side:
- (R)-3-hydroxy-2-methylpropanoate [(R)-3-hydroxyisobutyrate]: CHEBI:141211; formula C4H7O3, charge -1; SMILES C[C@H](CO)C(=O)[O-]
- NAD(+) [NAD(1−)]: CHEBI:57540; formula C21H26N7O14P2, charge -1; SMILES NC(=O)c1ccc[n+]([C@@H]2O[C@H](COP(=O)([O-])OP(=O)([O-])OC[C@H]3O[C@@H](n4cnc5c(N)ncnc54)[C@H](O)[C@@H]3O)[C@@H](O)[C@H]2O)c1
Right side:
- (R)-2-methyl-3-oxopropanoate [(R)-methylmalonate semialdehyde]: CHEBI:141212; formula C4H5O3, charge -1; SMILES C[C@H](C=O)C(=O)[O-]
- NADH [NADH(2−)]: CHEBI:57945; formula C21H27N7O14P2, charge -2; SMILES NC(=O)C1=CN([C@@H]2O[C@H](COP(=O)([O-])OP(=O)([O-])OC[C@H]3O[C@@H](n4cnc5c(N)ncnc54)[C@H](O)[C@@H]3O)[C@@H](O)[C@H]2O)C=CC1
- H(+) [hydron]: CHEBI:15378; formula H, charge 1; SMILES [H+]
Reaction SMILES (left to right): C[C@H](CO)C(=O)[O-].NC(=O)C1=CC=C[N+]([C@@H]2O[C@H](COP(=O)([O-])OP(=O)([O-])OC[C@H]3O[C@@H](N4C=NC5=C4N=CN=C5N)[C@H](O)[C@@H]3O)[C@@H](O)[C@H]2O)=C1>>C[C@H](C=O)C(=O)[O-].NC(=O)C1=CN([C@@H]2O[C@H](COP(=O)([O-])OP(=O)([O-])OC[C@H]3O[C@@H](N4C=NC5=C4N=CN=C5N)[C@H](O)[C@@H]3O)[C@@H](O)[C@H]2O)C=CC1.[H+]
Status: approved, chemically balanced.
Gene Ontology function: GO:0008442 3-hydroxyisobutyrate dehydrogenase activity
Specific form of: 3-hydroxy-2-methylpropanoate + NAD(+) = 2-methyl-3-oxopropanoate + NADH + H(+) (RHEA:17681)

Literature: PMID:3335502, PMID:29959185
